MIBiG BGC0000005: aflatoxin

Organism: Aspergillus parasiticus (NCBI taxon 5067)
Biosynthetic class: PKS
Locus: AF452809.1
Annotation: completeness unknown, quality questionable, entry retired (contains single non-core gene).

Compounds
- aflatoxin: C17H12O7, 328.0583 Da; SMILES COC1=C2C3=C(C(=O)OCC3)C(=O)OC2=C4C5C=COC5OC4=C1; database ids pubchem:14421

Genes, in cluster order
- estA2 (AAN76353.1; 314 aa, + strand): esterase. predicted role: biosynthetic, additional

References: PMID 8953728, PMID 12749588, PMID 11956746